One subsystem of Koduru2022 - Lactobacillus plantarum JDM1 (BioModels MODEL2210190007), a genome-scale metabolic model of Lactiplantibacillus plantarum JDM1: 19 reactions and 17 genes.

1. acetyl-diaminopimelate deacetylase, EC 3.5.1.47
   N6-Acetyl-LL-2,6-diaminoheptanedioate + H2O + H+ → LL-2,6-Diaminoheptanedioate + Acetate  (cytosol)
   Genes: COBRAProtein59 [JDM1_RS09560]

2. diaminopimelate epimerase, EC 5.1.1.7
   LL-2,6-Diaminoheptanedioate ⇌ meso-2,6-Diaminoheptanedioate  (cytosol)
   Genes: COBRAProtein209 [JDM1_RS09105]

3. diaminopimelate decarboxylase, EC 4.1.1.20
   meso-2,6-Diaminoheptanedioate + H+ → CO2 + L-Lysine  (cytosol)
   Genes: COBRAProtein208 [JDM1_RS07255]

4. UDP-N-acetylmuramoyl-L-alanyl-D-glutamyl-meso-2,6-diaminopimelate synthetase, EC 6.3.2.13
   meso-2,6-Diaminoheptanedioate + ATP + UDP-N-acetylmuramoyl-L-alanyl-D-glutamate → ADP + H+ + Phosphate + UDP-N-acetylmuramoyl-L-alanyl-D-gamma-glutamyl-meso-2,6-diaminopimelate  (cytosol)
   Genes: COBRAProtein718 [JDM1_RS04045]

5. N6 Acetyl LL 2 6 diaminoheptanedioate amidohydrolase, EC 3.5.1.47
   H2O + N6-Acetyl-LL-2,6-diaminoheptanedioate ⇌ LL-2,6-Diaminoheptanedioate + Acetate  (cytosol)
   Genes: COBRAProtein59 [JDM1_RS09560]

6. acetyldiaminopimelate transaminase, EC 1.7.1.7
   2-Oxoglutarate + N6-Acetyl-LL-2,6-diaminoheptanedioate + H+ ⇌ N-Acetyl-L-2-amino-6-oxopimelate + L-Glutamate  (cytosol)

7. apolipoprotein N-acyl transferase, EC 2.3.1.89
   Acetyl-CoA + H2O + 2,3,4,5-Tetrahydrodipicolinate ⇌ N-Acetyl-L-2-amino-6-oxopimelate + Coenzyme A  (cytosol)
   Genes: COBRAProtein98 [JDM1_RS09565]

8. succinyldiaminopimelate transaminase, EC 2.6.1.17
   2-Oxoglutarate + N-Succinyl-LL-2,6-diaminoheptanedioate ⇌ L-Glutamate + N-Succinyl-2-L-amino-6-oxoheptanedioate  (cytosol)
   Genes: COBRAProtein673 [JDM1_RS01500]

9. E N-acetyl-L,L-diaminopimelate aminotransferase, EC 2.6.1.-
   2-Oxoglutarate + N6-Acetyl-LL-2,6-diaminoheptanedioate ⇌ L-Glutamate + N-Acetyl-L-2-amino-6-oxopimelate  (cytosol)
   Genes: COBRAProtein84 [JDM1_RS05415]

10. Acetyl CoA L 2 3 4 5 tetrahydrodipicolinate N2 acetyltransferase, EC 2.3.1.89
   Acetyl-CoA + H2O + 2,3,4,5-Tetrahydrodipicolinate ⇌ Coenzyme A + N-Acetyl-L-2-amino-6-oxopimelate  (cytosol)
   Genes: COBRAProtein98 [JDM1_RS09565]

11. aspartate kinase, EC 2.7.2.4
   L-Aspartate + ATP ⇌ 4-Phospho-L-aspartate + ADP  (cytosol)
   Genes: COBRAProtein113 [JDM1_RS04050] or COBRAProtein114 [JDM1_RS09735]

12. aspartate-semialdehyde dehydrogenase, EC 1.2.1.11
   L-Aspartate 4-semialdehyde + Nicotinamide adenine dinucleotide phosphate + Phosphate ⇌ 4-Phospho-L-aspartate + H+ + Nicotinamide adenine dinucleotide phosphate - reduced  (cytosol)
   Genes: COBRAProtein104 [JDM1_RS10410]

13. succinyl-diaminopimelate desuccinylase, EC 3.5.1.18
   H2O + N-Succinyl-LL-2,6-diaminoheptanedioate → LL-2,6-Diaminoheptanedioate + Succinate  (cytosol)
   Genes: COBRAProtein672 [JDM1_RS11545] or COBRAProtein671 [JDM1_RS08090]

14. 2,3,4,5-Tetrahydrodipicolinate:NAD+ oxidoreductase, EC 1.17.1.8
   2,3-Dihydrodipicolinate + H+ + Nicotinamide adenine dinucleotide - reduced ⇌ Nicotinamide adenine dinucleotide + 2,3,4,5-Tetrahydrodipicolinate  (cytosol)
   Genes: COBRAProtein218 [JDM1_RS07890]

15. tetrahydropicolinate succinylase, EC 2.3.1.117
   H2O + Succinyl-CoA + 2,3,4,5-Tetrahydrodipicolinate → Coenzyme A + N-Succinyl-2-L-amino-6-oxoheptanedioate  (cytosol)
   Genes: COBRAProtein98 [JDM1_RS09565]

16. dihydrodipicolinate reductase (NADPH), EC 1.3.1.26
   2,3-Dihydrodipicolinate + H+ + Nicotinamide adenine dinucleotide phosphate - reduced → Nicotinamide adenine dinucleotide phosphate + 2,3,4,5-Tetrahydrodipicolinate  (cytosol)
   Genes: COBRAProtein218 [JDM1_RS07890]

17. dihydrodipicolinate synthase, EC 4.2.1.52
   L-Aspartate 4-semialdehyde + Pyruvate → 2,3-Dihydrodipicolinate + 2 H2O + H+  (cytosol)
   Genes: COBRAProtein219 [JDM1_RS08865] or COBRAProtein220 [JDM1_RS10830]

18. homoserine dehydrogenase (NADPH), EC 1.1.1.3
   L-Homoserine + Nicotinamide adenine dinucleotide phosphate ⇌ L-Aspartate 4-semialdehyde + H+ + Nicotinamide adenine dinucleotide phosphate - reduced  (cytosol)
   Genes: COBRAProtein396 [JDM1_RS02335] or COBRAProtein397 [JDM1_RS10285]

19. homoserine dehydrogenase (NADH), EC 1.1.1.3
   L-Aspartate 4-semialdehyde + H+ + Nicotinamide adenine dinucleotide - reduced ⇌ L-Homoserine + Nicotinamide adenine dinucleotide  (cytosol)
   Genes: COBRAProtein396 [JDM1_RS02335]

Subsystem: Lysine biosynthesis